Transcriptomic characterization of signaling pathways associated with osteoblastic differentiation of MC-3T3E1 cells
Transcriptomic characterization of signaling pathways associated with osteoblastic differentiation of MC-3T3E1 cells. Louis M. Luttrell, et al. PLoS One. 2019;14(1):e0204197. PMC6319725, Fig 8

Expression ratios representing the changing abundance of 237 bone-related mRNA species in MC3T3-E1 cells between days 2 and 5 in culture were used to populate the IPA osteoarthritis pathway network and signaling pathway activation state was assessed using the IPA molecular pathway predictor tool. As indicated in the prediction legend, observed upregulation and downregulation of mRNAs are shown in red and green, respectively, while predicted activation or inhibition of signaling intermediates and pathways are shown in orange and blue.

Candidate Homo sapiens genes, from OCR of the figure and alias matching: HIRA, FGF18, TLR2, ADA, SIK3, SP1, NAMPT, CAT, FADD, MYBBP1A
